5-methoxycarbonylmethyl-2-thiouridine-tRNA biosynthesis in Mus musculus (Mouse)

Class: tRNA modification

Member: Cytoplasmic tRNA 2-thiolation protein 1, gene Ctu1, UniProt Q99J10, EC 2.7.7.-
  Location: Cytoplasm
  Function: Plays a central role in 2-thiolation of mcm(5)S(2)U at tRNA wobble positions of tRNA(Lys), tRNA(Glu) and tRNA(Gln). Directly binds tRNAs and probably acts by catalyzing adenylation of tRNAs, an intermediate required for 2-thiolation. It is unclear whether it acts as a sulfurtransferase that transfers sulfur from thiocarboxylated URM1 onto the uridine of tRNAs at wobble position.
  Evidence for the pathway: by sequence model
Member: Cytoplasmic tRNA 2-thiolation protein 2, gene Ctu2, UniProt Q3U308
  Location: Cytoplasm
  Function: Plays a central role in 2-thiolation of mcm(5)S(2)U at tRNA wobble positions of tRNA(Lys), tRNA(Glu) and tRNA(Gln). May act by forming a heterodimer with CTU1/ATPBD3 that ligates sulfur from thiocarboxylated URM1 onto the uridine of tRNAs at wobble position.
  Evidence for the pathway: by sequence model
Member: Elongator complex protein 1, gene Elp1, UniProt Q7TT37
  Location: Cytoplasm. Nucleus
  Function: Component of the elongator complex which is required for multiple tRNA modifications, including mcm5U (5-methoxycarbonylmethyl uridine), mcm5s2U (5-methoxycarbonylmethyl-2-thiouridine), and ncm5U (5-carbamoylmethyl uridine) (By similarity). The elongator complex catalyzes the formation of carboxymethyluridine in the wobble base at position 34 in tRNAs (PubMed:23717213). Regulates the migration and branching of projection neurons in the developing cerebral cortex, through a process depending on alpha-tubulin acetylation (PubMed:22854966). ELP1 binds to tRNA, mediating interaction of the elongator complex with tRNA (By similarity). May act as a scaffold protein that assembles active IKK-MAP3K14 complexes (IKKA, IKKB and MAP3K14/NIK) (By similarity).
  Evidence for the pathway: by similarity
Member: Elongator complex protein 2, gene Elp2, UniProt Q91WG4
  Location: Cytoplasm. Nucleus
  Function: Component of the elongator complex which is required for multiple tRNA modifications, including mcm5U (5-methoxycarbonylmethyl uridine), mcm5s2U (5-methoxycarbonylmethyl-2-thiouridine), and ncm5U (5-carbamoylmethyl uridine). The elongator complex catalyzes the formation of carboxymethyluridine in the wobble base at position 34 in tRNAs.
  Evidence for the pathway: by similarity
Member: Elongator complex protein 3, gene Elp3, UniProt Q9CZX0, EC 2.3.1.311
  uridine(34) in tRNA + acetyl-CoA + S-adenosyl-L-methionine + H2O => 5-(carboxymethyl)uridine(34) in tRNA + 5'-deoxyadenosine + L-methionine + CoA + 2 H(+) [RHEA:61020]
  Cofactors: [4Fe-4S] cluster
  Location: Cytoplasm. Nucleus
  Evidence for the pathway: by similarity
Member: Elongator complex protein 4, gene Elp4, UniProt Q9ER73
  Location: Cytoplasm. Nucleus
  Function: Component of the elongator complex which is required for multiple tRNA modifications, including mcm5U (5-methoxycarbonylmethyl uridine), mcm5s2U (5-methoxycarbonylmethyl-2-thiouridine), and ncm5U (5-carbamoylmethyl uridine). The elongator complex catalyzes the formation of carboxymethyluridine in the wobble base at position 34 in tRNAs.
  Evidence for the pathway: by similarity
Member: Elongator complex protein 5, gene Elp5, UniProt Q99L85
  Location: Nucleus. Cytoplasm
  Function: Component of the elongator complex which is required for multiple tRNA modifications, including mcm5U (5-methoxycarbonylmethyl uridine), mcm5s2U (5-methoxycarbonylmethyl-2-thiouridine), and ncm5U (5-carbamoylmethyl uridine) (By similarity). The elongator complex catalyzes the formation of carboxymethyluridine in the wobble base at position 34 in tRNAs (By similarity). Involved in cell migration (PubMed:22854966).
  Evidence for the pathway: by similarity
Member: Elongator complex protein 6, gene Elp6, UniProt Q8BK75
  Location: Cytoplasm. Nucleus
  Function: Component of the elongator complex which is required for multiple tRNA modifications, including mcm5U (5-methoxycarbonylmethyl uridine), mcm5s2U (5-methoxycarbonylmethyl-2-thiouridine), and ncm5U (5-carbamoylmethyl uridine) (By similarity). The elongator complex catalyzes formation of carboxymethyluridine in the wobble base at position 34 in tRNAs (By similarity). Involved in cell migration (PubMed:22854966).
  Evidence for the pathway: by similarity
Member: Adenylyltransferase and sulfurtransferase MOCS3, gene Mocs3, UniProt A2BDX3, EC 2.7.7.80, 2.8.1.11
  [molybdopterin-synthase sulfur-carrier protein]-C-terminal Gly-Gly + ATP + H(+) = [molybdopterin-synthase sulfur-carrier protein]-C-terminal Gly-Gly-AMP + diphosphate [RHEA:43616]
  [molybdopterin-synthase sulfur-carrier protein]-C-terminal Gly-Gly-AMP + S-sulfanyl-L-cysteinyl-[cysteine desulfurase] + AH2 = [molybdopterin-synthase sulfur-carrier protein]-C-terminal-Gly-aminoethanethioate + L-cysteinyl-[cysteine desulfurase] + A + AMP + 2 H(+) [RHEA:48612]
  Cofactors: Zn(2+)
  Location: Cytoplasm, cytosol
  Evidence for the pathway: by sequence model
Member: Ubiquitin-related modifier 1, gene Urm1, UniProt Q9D2P4
  Location: Cytoplasm, cytosol. Nucleus
  Function: Acts as a sulfur carrier required for 2-thiolation of mcm(5)S(2)U at tRNA wobble positions of cytosolic tRNA(Lys), tRNA(Glu) and tRNA(Gln). Serves as sulfur donor in tRNA 2-thiolation reaction by being thiocarboxylated (-COSH) at its C-terminus by MOCS3. The sulfur is then transferred to tRNA to form 2-thiolation of mcm(5)S(2)U. Also acts as a ubiquitin-like protein (UBL) that is covalently conjugated via an isopeptide bond to lysine residues of target proteins such as MOCS3, ATPBD3, CTU2, USP15 and CAS. The thiocarboxylated form serves as substrate for conjugation and oxidative stress specifically induces the formation of UBL-protein conjugates.
  Evidence for the pathway: by sequence model
